Inhibition, Ca++ ATPase
Key event 51, AOP-Wiki

Level of organisation: Molecular
Cell type: eukaryotic cell
Component: process calcium-transporting ATPase activity (GO:0005388), object calcium ion-transporting ATPase complex (GO:0090534), action decreased
Downstream events: Increase, Ca++ (intracellular)

Part of:
- Calcium-mediated neuronal ROS production and energy imbalance (AOP 26, as molecular initiating event)

How it works:
Pb(II) has been shown to decrease Ca++ ATPase activity, leading to an increase in intracellular calcium. It is not known exactly how this works; however, it may be through Pb++ competition with Ca++ [1]

References:
- ↑ He, T, et al. 2009. Chronic lead exposure alters presynaptic calcium regulation and synaptic facilitation in Drosophila larvae. NeuroToxicology 30(5): 777-84.